# BLOC1S1+BLOC1S2+BLOC1S3+BLOC1S4+BLOC1S5+BLOC1S6+DTNBP1+SNAPIN
Organism: Homo sapiens
Identifier: complex of O95295_P78537_Q6QNY0_Q6QNY1_Q8TDH9_Q96EV8_Q9NUP1_Q9UL45

Regulation collected from pathway and interaction resources:
1. ABCC4 (ATP-binding cassette sub-family C member 4) activates BLOC1S1+BLOC1S2+BLOC1S3+BLOC1S4+BLOC1S5+BLOC1S6+DTNBP1+SNAPIN [SIGNOR; PMID 23805129]
2. SLC18A2 (Synaptic vesicular amine transporter) activates BLOC1S1+BLOC1S2+BLOC1S3+BLOC1S4+BLOC1S5+BLOC1S6+DTNBP1+SNAPIN [SIGNOR; PMID 23805129]

Intercellular roles and location: intracellular